Pathway: CTP biosynthesis via de novo pathway
Organism: Shigella flexneri serotype 5b (strain 8401)

Class: Pyrimidine metabolism

Sub-pathway: UDP from UMP (UMPK route)
Step 1 of 1: Uridylate kinase, gene pyrH (SFV_0154), UniProt Q0T838, EC 2.7.4.22
  UMP + ATP = UDP + ADP [RHEA:24400]
  Regulation: Allosterically activated by GTP. Inhibited by UTP.
  Location: Cytoplasm
  Evidence for the pathway: by sequence model

Sub-pathway: CTP from UDP
Step 2 of 2: CTP synthase, gene pyrG (SFV_2675), UniProt Q0T1P8, EC 6.3.4.2
  UTP + L-glutamine + ATP + H2O = CTP + L-glutamate + ADP + phosphate + 2 H(+) [RHEA:26426]
  L-glutamine + H2O = L-glutamate + NH4(+) [RHEA:15889]
  UTP + NH4(+) + ATP = CTP + ADP + phosphate + 2 H(+) [RHEA:16597]
  Regulation: Allosterically activated by GTP, when glutamine is the substrate; GTP has no effect on the reaction when ammonia is the substrate. The allosteric effector GTP functions by stabilizing the protein conformation that binds the tetrahedral intermediate(s) formed during glutamine hydrolysis. Inhibited by the product CTP, via allosteric rather than competitive inhibition.
  Function: Catalyzes the ATP-dependent amination of UTP to CTP with either L-glutamine or ammonia as the source of nitrogen. Regulates intracellular CTP levels through interactions with the four ribonucleotide triphosphates.
  Evidence for the pathway: by sequence model
